Reaction: 2-Oxoadipate + L-Kynurenine <-> L-2-Aminoadipate + 4-(2-Aminophenyl)-2,4-dioxobutanoate (SABIO-RK)
MetaNetX Reaction: MNXR131029

Rattus norvegicus: kynurenine---oxoglutarate transaminase (EC 2.6.1.7), Aadat (Q64602). Source: Purification, characterization and identification of rat liver mitochondrial kynurenine aminotransferase with alpha-aminoadipate aminotransferase (PMID 6830814).
  L-Kynurenine + 2-Oxoadipate => 4-(2-Aminophenyl)-2,4-dioxobutanoate + L-2-Aminoadipate; tissue liver; cofactor Pyridoxal phosphate; rate law Michaelis-Menten; pH 6.5, 37 °C; concentration(L-Kynurenine) 0.001 M, Km(2-Oxoadipate) 1e-05 ± 5e-07 M, concentration(Pyridoxal phosphate) 5e-05 M